# reduced ferredoxin:dinitrogen oxidoreductase (ATP-hydrolysing)
KEGG reaction R04782

Equation
Diimine + 2 e- + 2 H+ <=> Hydrazine

Compounds
  H+ (C00080, H)
  e- (C05359)
  Diimine (C05360, N2H2)
  Hydrazine (C05361, N2H4)

Enzymes
  1.18.3.1 Transferred to (EC 1.18.6.1)

Comment
  a part of multi-step reaction (see R05185, R00002+R00067+R00153+R02802+R04782)
